GMP biosynthesis in Cupriavidus taiwanensis (strain DSM 17343 / BCRC 17206 / CCUG 44338 / CIP 107171 / LMG 19424 / R1) (Ralstonia taiwanensis (strain LMG 19424))

Class: Purine metabolism

Sub-pathway: GMP from XMP (L-Gln route)
Step 1 of 1: GMP synthase [glutamine-hydrolyzing], gene guaA (RALTA_A1664), UniProt B3R290, EC 6.3.5.2
  XMP + L-glutamine + ATP + H2O = GMP + L-glutamate + AMP + diphosphate + 2 H(+) [RHEA:11680]
  Evidence for the pathway: by sequence model
